MNXR170212: (2E,6E)-farnesyl-diphosphate diphosphate-lyase (cyclizing, guaia-4,6-diene-forming)

Reaction: diphosphate + guaia-4,6-diene = (2E,6E)-farnesyl diphosphate
Mass and charge balanced.
EC numbers: 4.2.3.179 (guaia-4,6-diene synthase)

The same reaction in each source database:
- KEGG R11844 ((2E,6E)-farnesyl-diphosphate diphosphate-lyase (cyclizing, guaia-4,6-diene-forming)): trans,trans-Farnesyl diphosphate <=> Guaia-4,6-diene + Diphosphate
- MetaCyc RXN-18864: (2E,6E)-farnesyl diphosphate => guaia-4,6-diene + diphosphate
- Rhea 54108: (2E,6E)-farnesyl diphosphate = guaia-4,6-diene + diphosphate
- ModelSEED rxn44126: Farnesyldiphosphate = PPi + H+ + guaia-4,6-diene
